MNXR203382: reaction in the MetaNetX namespace

Reaction: hexadecanoyl-CoA + H(+) + L-cysteate = CO2 + 2-amino-3-oxo-octadecane-1-sulfonate + CoA
Mass and charge balanced.

The same reaction in each source database:
- Rhea 81567: L-cysteate + hexadecanoyl-CoA + H(+) = 2-amino-3-oxo-octadecane-1-sulfonate + CO2 + CoA
